Pathway figure: Ischaemic stroke: a thrombo-inflammatory disease?
Paper: Ischaemic stroke: a thrombo-inflammatory disease?. Bernhard Nieswandt, et al. J Physiol. 2011 Sep 1;589(Pt 17):4115-4123. PMC3180572, F1

Caption: At sites of vascular injury the ECM becomes exposed to the flowing blood, allowing platelet adhesion and aggregation as well as coagulation. GPIb initiates haemostasis and thrombosis by recruiting platelets to the injured vessel wall, but it may also be involved in immune cell recruitment under inflammatory conditions. GPVI is the central activating platelet collagen receptor required for thrombus formation on the ECM but may also promote inflammation by triggering the release of PolyP. PolyP activate FXII leading to coagulation (via thrombin) and inflammation (via bradykinin). In parallel, thrombin generation is triggered by exposed tissue factor (TF, extrinsic pathway) also leading to coagulation and further platelet activation. Cellular activation and inside-out upregulation of GPIIb/IIIa (integrin αIIbβ3) affinity is essential for firm platelet adhesion and aggregation, the latter through binding of fibrinogen (Fg). EC, endothelial cell.
